2-Hydroxyphenethylamine
Homo sapiens, Comparative Toxicogenomics Database, MeSH D015078

Effects on cell and tissue processes:
- 2-Hydroxyphenethylamine results in increased lipid catabolic process, in Adipocytes, White (PMID 10344530)
